Pathway figure: The function of CETP in RCT.Notes: CETP mediates the equimolar transfer of CE and TG between atherogenic VLDL, LDL, and anti-atherogenic HDL
Paper: Patient considerations and clinical impact of cholesteryl ester transfer protein inhibitors in the management of dyslipidemia: focus on anacetrapib. Marta A Miyares, et al. Vasc Health Risk Manag. 2012;8:483-493. PMC3430392, F1
Possible Homo sapiens genes, matched automatically to the figure's text: TG, LPL, CETP

Caption: The function of CETP in RCT.Notes: CETP mediates the equimolar transfer of CE and TG between atherogenic VLDL, LDL, and anti-atherogenic HDL. The majority of CE originates in HDL-C via a reaction carried out by LCAT, whereas the bulk of TG stems from the liver and intestine as VLDL or chylomicrons, respectively. LPL and HL hydrolyze a portion of TG from VLDL, which converts VLDL to LDL. Cells within the liver and peripheral tissue that express the LDL receptor take up excess LDL. In addition, macrophages also take up LDL and are converted to foam cells. Esterified and free (unesterified) cholesterol (FC) is then taken up by HDL via the SR-B1 (Pathway 1) and by LDL via the LDL-R (pathway 2). Reprinted from the Journal of the American College of Cardiology. Barter PJ, Kastelein JJ. Targeting cholesteryl ester transfer protein for the prevention and management of cardiovascular disease. J Am Coll Cardiol. 2006;47(3):492–499. Copyright© 2006, with permission from Elsevier.Abbreviations: CE, cholesteryl ester; CETP, cholesteryl ester transfer protein; FC, free cholesterol; HDL, high-density lipoprotein; HDL-C, high-density lipoprotein cholesterol; HL, hepatic lipase; LCAT, lecithin cholesterol acyltransferase; LDL, low-density lipoprotein; LDL-R, low-density lipoprotein receptor; LPL, lipoprotein lipase; RCT, reverse cholesterol transport; SR-B1, scavenger receptor-B1; TG, triglyceride; VLDL, very low-density lipoprotein.
